Regulon: AglR regulon
Species: Jannaschia sp. CCS1
Database: RegPrecise 3
Biological process: Alpha-glucosides utilization
Effector: Alpha-glucoside; Maltose; Sucrose; Trehalose
Regulator family: LacI
Regulator locus tag: Jann_1945
Regulog: AglR - Rhodobacterales
Regulator type: Transcription factor
Regulation mode: repressor
Size: 8 genes in 2 operons
Method: comparative genomics reconstruction; positions are relative to the first gene's start codon

Regulated operons:
Operon aglE-aglF-aglG-aglA-aglK
  Site: ACCCCAAAGCGCTTTGAAAA at -104 (score 4.9)
  aglE (Jann_1946): Alpha-glucoside ABC transporter periplasmic sugar-binding protein
  aglF (Jann_1947): Alpha-glucoside ABC transporter permease protein
  aglG (Jann_1948): Alpha-glucoside ABC transporter permease protein
  aglA (Jann_1949): Alpha-glucosidase AglA
  aglK (Jann_1950): Alpha-glucoside ABC transporter ATP-binding protein
Operon aglR-RSP_2874-glk
  Sites: TTTTCAAAGCGCTTTGGGGT at -204 (score 4.9); AATTCCAAGCGCTTTGAAAG at -31 (score 5.8)
  aglR (Jann_1945): Transcriptional regulator of alpha-glucoside utilization, LacI family
  RSP_2874 (Jann_1944): Beta-glucosidase (EC 3.2.1.21)
  glk (Jann_1943): Glucokinase (EC 2.7.1.2)
